NsrR2 regulon
Nitrosomonas europaea ATCC 19718, RegPrecise 3

Biological process: Nitrosative stress response
Effector: Nitric oxide
Regulator family: Rrf2
Regulator locus tag: NE0928
Regulog: NsrR2 - Various betaproteobacteria
Regulator type: Transcription factor
Regulation mode: repressor
Size: 5 genes in 2 operons
Method: comparative genomics reconstruction; positions are relative to the first gene's start codon

Regulated operons:
- nsrR. Sites: GGTGTATATTAGATACATC at -218 (score 4); GATATATTATTAATATATC at -125 (score 3.1). Genes: nsrR (NE0928): Nitrite-sensitive transcriptional repressor NsrR.
- nirK-NE0926-cccA-nirK2. Sites: GATATATTAATAATATATC at -94 (score 3.1); GATGTATCTAATATACACC at -1 (score 4). Genes: nirK (NE0927): Copper-containing nitrite reductase (EC 1.7.2.1); NE0926: Cytochrome c, class I; cccA (NE0925): Cytochrome c, class I; nirK2 (NE0924): Copper-containing nitrite reductase (EC 1.7.2.1).
